11alpha,17beta-Dihydroxy-17alpha-methylandrosta-1,4-dien-3-one
KEGG compound C14887

[Properties]
* Formula: C20H28O3
* Exact mass: 316.2038
* Mol weight: 316.4345

[Cross-references]
* PubChem: 17395885
* ChEBI: 79414
* NIKKAJI: J2.790.329K
